Complex: TUBA1A-TUBB2A complex
Organism: Mammalia
Source: CORUM 5.0

Subunits:
1. TUBA1A
2. TUBB2A